Equation: D-mannose 6-phosphate = D-fructose 6-phosphate
Left side:
- D-mannose 6-phosphate [D-mannopyranose 6-phosphate(2−)]: CHEBI:58735; formula C6H11O9P, charge -2; SMILES O=P([O-])([O-])OC[C@H]1OC(O)[C@@H](O)[C@@H](O)[C@@H]1O
Right side:
- D-fructose 6-phosphate [D-fructofuranose 6-phosphate(2−)]: CHEBI:61527; formula C6H11O9P, charge -2; SMILES O=P([O-])([O-])OC[C@H]1OC(O)(CO)[C@@H](O)[C@@H]1O
Reaction SMILES (left to right): O=P([O-])([O-])OC[C@H]1OC(O)[C@@H](O)[C@@H](O)[C@@H]1O>>O=P([O-])([O-])OC[C@H]1OC(O)(CO)[C@@H](O)[C@@H]1O
Status: approved, chemically balanced.

Enzymes curated in Swiss-Prot (42 proteins, 39 organisms):
- Aeropyrum pernix (strain ATCC 700893 / DSM 11879 / JCM 9820 / NBRC 100138 / K1): pgi/pmi (Q9YE01; experimental; PMID:14551194)
- Arabidopsis thaliana (Mouse-ear cress): PMI2 (Q9FZH5; experimental; PMID:18755683); PMI1 (Q9M884; experimental; PMID:18755683)
- Candida albicans (strain SC5314 / ATCC MYA-2876) (Yeast): PMI1 (P34948; experimental; PMID:8180205)
- Homo sapiens (Human): MPI (P34949; experimental; PMID:8307007, PMID:9525984, PMID:9585601)
- Mus musculus (Mouse): Mpi (Q924M7; experimental; PMID:12122025)
- Pseudomonas aeruginosa (strain ATCC 15692 / DSM 22644 / CIP 104116 / JCM 14847 / LMG 12228 / 1C / PRS 101 / PAO1): algA (P07874; experimental; PMID:1846611)
- Pyrobaculum aerophilum (strain ATCC 51768 / DSM 7523 / JCM 9630 / CIP 104966 / NBRC 100827 / IM2): pgi/pmi (Q8ZWV0; experimental; PMID:15290326)
- Pyrobaculum calidifontis (strain DSM 21063 / JCM 11548 / VA1): Pcal_0606 (A3MTR6; experimental; PMID:39208883)
- Thermoplasma acidophilum (strain ATCC 25905 / DSM 1728 / JCM 9062 / NBRC 15155 / AMRC-C165): Ta1419 (Q9HIC2; experimental; PMID:14551194)
- Aquifex aeolicus (strain VF5): aq_750 (O66954; by similarity)
- Aspergillus fumigatus (strain ATCC MYA-4609 / CBS 101355 / FGSC A1100 / Af293) (Neosartorya fumigata): pmi1 (Q66WM4)
- Aspergillus nidulans (strain FGSC A4 / ATCC 38163 / CBS 112.46 / NRRL 194 / M139) (Emericella nidulans): manA (P29951)
- Bacillus subtilis (strain 168): gmuF (O05511); manA (O31646); yvyI (P39841)
- Bos taurus (Bovine): MPI (Q3SZI0; by similarity)
- Caenorhabditis elegans: ZK632.4 (P34650)
- Caldicellulosiruptor bescii (strain ATCC BAA-1888 / DSM 6725 / KCTC 15123 / Z-1320) (Anaerocellum thermophilum): Athe_0619 (Q44407; by similarity)
- Candida glabrata (strain ATCC 2001 / BCRC 20586 / JCM 3761 / NBRC 0622 / NRRL Y-65 / CBS 138) (Yeast) (Nakaseomyces glabratus): PMI1 (Q76IQ2)
- Cryptococcus deneoformans (strain JEC21 / ATCC MYA-565) (Cryptococcus neoformans var. neoformans serotype D): MAN1 (Q9HFU4)
- Dictyostelium discoideum (Social amoeba): mpi (Q54PA0)
- Echinococcus multilocularis (Fox tapeworm): PMIH (Q9GP38)
- Eremothecium gossypii (strain ATCC 10895 / CBS 109.51 / FGSC 9923 / NRRL Y-1056) (Yeast) (Ashbya gossypii): PMI1 (Q75AB5)
- Escherichia coli (strain K12): manA (P00946)
- Macaca fascicularis (Crab-eating macaque) (Cynomolgus monkey): MPI (Q8HXX2; by similarity)
- Neurospora crassa (strain ATCC 24698 / 74-OR23-1A / CBS 708.71 / DSM 1257 / FGSC 987): 103E1.170 (Q870Y1)
- Ogataea parapolymorpha (strain ATCC 26012 / BCRC 20466 / JCM 22074 / NRRL Y-7560 / DL-1) (Yeast) (Hansenula polymorpha): PMI40 (Q8J093)
- Pan troglodytes (Chimpanzee): MPI (A5A6K3; by similarity)
- Pseudomonas fluorescens: algA (P59785)
- Pseudomonas putida (strain ATCC 47054 / DSM 6125 / CFBP 8728 / NCIMB 11950 / KT2440): algA (Q88ND5)
- Pseudomonas syringae pv. tomato (strain ATCC BAA-871 / DC3000): algA (Q887Q9)
- Rattus norvegicus (Rat): Mpi (Q68FX1; by similarity)
- Rhizobium meliloti (strain 1021) (Ensifer meliloti) (Sinorhizobium meliloti): pmi (P29954)
- Saccharomyces cerevisiae (strain ATCC 204508 / S288c) (Baker's yeast): PMI40 (P29952)
- Salmonella typhimurium (strain LT2 / SGSC1412 / ATCC 700720): manA (P25081)
- Schizosaccharomyces pombe (strain 972 / ATCC 24843) (Fission yeast): pmi40 (O43014)
- Shigella flexneri: manA (Q83KZ1)
- Streptococcus mutans serotype c (strain ATCC 700610 / UA159): pmi (Q59935)
- Thermoplasma volcanium (strain ATCC 51530 / DSM 4299 / JCM 9571 / NBRC 15438 / GSS1): TV1464 (Q978F3; by similarity)
- Xanthomonas campestris pv. campestris (strain ATCC 33913 / DSM 3586 / NCPPB 528 / LMG 568 / P 25): xanB (P0C7J3)
- Xanthomonas campestris pv. campestris (strain B100): xanB (B0RVK6)

Literature: PMID:14794671, PMID:4969968, PMID:13596383, PMID:39208883

Enzyme classification: EC 5.3.1.8, mannose-6-phosphate isomerase
Gene Ontology function: GO:0004476 mannose-6-phosphate isomerase activity
Cross-references: EcoCyc MANNPISOM-RXN; MetaCyc MANNPISOM-RXN; KEGG R00772
Rhea entry RHEA:12356.
